gallate degradation (BRENDA pathway; reactions matched in BKMS-react)

- phloroglucinol reductase (EC 1.3.1.57): dihydrophloroglucinol + NADP+ = phloroglucinol + NADPH + H+
   note: natural substrates
   ids: KEGG R05308; MetaCyc R5-RXN; BRENDA BR29437
- gallate decarboxylase (EC 4.1.1.59); 4-hydroxybenzoate decarboxylase (EC 4.1.1.61) [Bacillus subtilis subsp. subtilis str. 168 bsdC]: 3,4,5-trihydroxybenzoate = 1,2,3-trihydroxybenzene + CO2
   note: natural substrates
   ids: KEGG R03247; MetaCyc GALLATE-DECARBOXYLASE-RXN; BRENDA BR319
- gallate dioxygenase (EC 1.13.11.57); protocatechuate 4,5-dioxygenase (EC 1.13.11.8): 3,4,5-trihydroxybenzoate + O2 = (1E)-4-oxobut-1-ene-1,2,4-tricarboxylate
   note: natural substrates
   ids: MetaCyc GALLATE-DIOXYGENASE-RXN; BRENDA BR49586
-  (EC 1.13.11); protocatechuate 3,4-dioxygenase (EC 1.13.11.3); protocatechuate 4,5-dioxygenase (EC 1.13.11.8): gallic acid + O2 = 2-pyrone-4,6-dicarboxylic acid + H2O
   note: natural substrates
   ids: KEGG R03549; MetaCyc RXN-11861; BRENDA BS417952
- spontaneous reaction (EC 0.0.0.0): 4-oxalomesaconate = 4-carboxy-2-hydroxyhexa-2,4-dienedioate
   note: natural substrates
   ids: BRENDA BR52873
- 4-oxalomesaconate tautomerase (EC 5.3.2.8): (1E)-4-oxobut-1-ene-1,2,4-tricarboxylate = (1E,3E)-4-hydroxybuta-1,3-diene-1,2,4-tricarboxylate
   note: natural substrates
   ids: KEGG R07839; MetaCyc RXN-9983; BRENDA BR49625
Gene names in square brackets are Swiss-Prot proteins with that EC number.